SynGO synapse annotation of Dicer1
GO-CAM causal activity model. Organism: Mus musculus.
Rationale: Fig.3: "Electron microscopy localization of dicer and eIF2c in dendritic spines in cortex and hippocampal area CA1" - "Electron microscopy immunocytochemistry using peroxidase-based detection confirmed that dicer-like immunoreactivity was present within dendritic spines and appeared to be particularly associated with PSDs (Figs3a and c). eIF2c was also prominent in spines (Fig. 3b)." Fig.6: "Expression of dicer and eIF2c in brain subcellular fractions" - ":A dicer-immunoreactive band was also enriched in PSDs that was approximately twice the size of native dicer, but which was not affected by boiling and reduction of the sample (Fig. 6); it is not clear whether this represents dimeric dicer or a sodium dodecyl sulfate-resistant complex of dicer with another protein(s). " 28/3/2018 Pim - Antibody for Argonaut is not gene specific: "a peptide corresponding to the C-terminal 16 amino acids of eIF2c1 was used as antigen in rabbits (the C-terminal 16 amino acids are identical in eIF2c2; there is one mismatch in eIF2c3 and four mismatches in eIF2c4)." Annotation for this protein was not made.. Experimental description: - All experiments were performed in mice

Annotated activities:
1. activity of Dicer1 [PMID 16092937]
   occurs in: postsynaptic density, intracellular component (part of glutamatergic synapse (part of hippocampal formation)) [PMID 16092937]

2. activity of Dicer1 [PMID 16092937]
   occurs in: postsynaptic density, intracellular component (part of glutamatergic synapse (part of neocortex)) [PMID 16092937]

Gene products: Dicer1